ivy
Escherichia coli K-12 MG1655, RegulonDB 14.5

Location: 240343-240816, forward strand
Promoter sequences: the transcription start is the capital letter

Genes in order:
1. ivy (b0220): periplasmic chaperone, inhibitor of vertebrate C-type lysozyme

Transcription units:
- ivy; activated by Nac. Weak evidence, PMID 32571968, 23421615.
